TTTY6 (Homo sapiens): relations recorded in Comparative Toxicogenomics Database
This database curates links between chemicals and genes. Its gene-to-gene pairs are inferred by rule, often only because both genes are linked to the same chemical, so the cited papers may not show a direct effect.

TTTY6 is affected by CGP 52608 [PMID 28238834]; paracetamol [PMID 26690555].
TTTY6 is in a complex with RORA.